Proanthocyanidin biosynthetic pathway with transcript levels of each biosynthetic gene estimated by 454 read numbers, and structures of proanthocyanidins and their derivatized products
Characterization of proanthocyanidin metabolism in pea (Pisum sativum) seeds. Kiva Ferraro, et al. BMC Plant Biol. 2014;14:238. PMC4175280, Figure 1

Proanthocyanidin biosynthetic pathway with transcript levels of each biosynthetic gene estimated by 454 read numbers, and structures of proanthocyanidins and their derivatized products. A) Proanthocyanidin biosynthetic pathway. PAL, phenylalanine ammonia lyase; C4H, cinnamate 4-hydroxylase; 4CL, 4-coumarate:CoA ligase; CHS, chalcone synthase; CHI, chalcone isomerase; F3’5’H, flavonoid 3’5’-hydroxylase; F3’H, flavonoid 3’-hydroxylase; F3H, flavanone 3-hydroxylase; DFR, dihydroflavonal 4-reductase; ANS, anthocyanidin synthase; ANR, anthocyanidin reductase; LAR, leucoanthocyanidin reductase. Values in brackets indicate the read numbers from 454-pyrosequencing. B) C4-C8 linkage in PA-phloroglucinol adduct structures.
